GNB3 mutation
KEGG variant 2784v1, Homo sapiens
Type: Loss of function
Gene: GNB3  guanine nucleotide-binding protein G(I)/G(S)/G(T) subunit beta-3 isoform 1

Variations
* mutations; OmimVar: 139130

Networks
* Neuroactive ligand signaling (nt06544)

Diseases
* Congenital stationary night blindness (H00787)

References
* Vincent A et al. Biallelic Mutations in GNB3 Cause a Unique Form of Autosomal-Recessive Congenital Stationary Night Blindness. Am J Hum Genet 98:1011-1019 (2016) PMID:27063057
